Glycolysis: steps and enzymes across species

Class: Carbohydrate degradation. Curated in 1200 organisms.

Members:
- ADP-specific phosphofructokinase (EC 2.7.1.146), 7 proteins: beta-D-fructose 6-phosphate + ADP = beta-D-fructose 1,6-bisphosphate + AMP + H(+)
- ADP-dependent glucose/glucosamine kinase (EC 2.7.1.-, 2.7.1.147), 6 proteins: D-glucose + ADP = D-glucose 6-phosphate + AMP + H(+); D-glucosamine + ADP = D-glucosamine 6-phosphate + AMP + H(+)
- ADP-dependent glucokinase (EC 2.7.1.147), 3 proteins: D-glucose + ADP = D-glucose 6-phosphate + AMP + H(+)
- D-glyceraldehyde dehydrogenase (NADP(+)) (EC 1.2.1.89), 2 proteins: D-glyceraldehyde + NADP(+) + H2O = (R)-glycerate + NADPH + 2 H(+)
- Probable ADP-dependent glucokinase (EC 2.7.1.147), 1 protein: D-glucose + ADP = D-glucose 6-phosphate + AMP + H(+)
- Bifunctional ADP-specific glucokinase/phosphofructokinase (EC 2.7.1.146, 2.7.1.147), 1 protein: D-glucose + ADP = D-glucose 6-phosphate + AMP + H(+); beta-D-fructose 6-phosphate + ADP = beta-D-fructose 1,6-bisphosphate + AMP + H(+)

Sub-pathway: D-glyceraldehyde 3-phosphate and glycerone phosphate from D-glucose
Step 1 of 4:
- Hexokinase-2 (EC 2.7.1.1), 14 proteins: a D-hexose + ATP = a D-hexose 6-phosphate + ADP + H(+); D-fructose + ATP = D-fructose 6-phosphate + ADP + H(+); D-glucose + ATP = D-glucose 6-phosphate + ADP + H(+)
- Hexokinase-1 (EC 2.7.1.1), 13 proteins: a D-hexose + ATP = a D-hexose 6-phosphate + ADP + H(+); D-fructose + ATP = D-fructose 6-phosphate + ADP + H(+); D-glucose + ATP = D-glucose 6-phosphate + ADP + H(+)
- Hexokinase (EC 2.7.1.1), 7 proteins: a D-hexose + ATP = a D-hexose 6-phosphate + ADP + H(+); D-mannose + ATP = D-mannose 6-phosphate + ADP + H(+); D-fructose + ATP = D-fructose 6-phosphate + ADP + H(+); D-glucose + ATP = D-glucose 6-phosphate + ADP + H(+)
- Hexokinase-3 (EC 2.7.1.1), 5 proteins: a D-hexose + ATP = a D-hexose 6-phosphate + ADP + H(+); D-fructose + ATP = D-fructose 6-phosphate + ADP + H(+); D-glucose + ATP = D-glucose 6-phosphate + ADP + H(+)
- Hexokinase-4 (EC 2.7.1.1), 4 proteins: a D-hexose + ATP = a D-hexose 6-phosphate + ADP + H(+); D-fructose + ATP = D-fructose 6-phosphate + ADP + H(+); D-glucose + ATP = D-glucose 6-phosphate + ADP + H(+); D-mannose + ATP = D-mannose 6-phosphate + ADP + H(+)
- Hexokinase HKDC1 (EC 2.7.1.1), 2 proteins: a D-hexose + ATP = a D-hexose 6-phosphate + ADP + H(+); D-glucose + ATP = D-glucose 6-phosphate + ADP + H(+)
- Hexokinase-10 (EC 2.7.1.1), 1 protein: a D-hexose + ATP = a D-hexose 6-phosphate + ADP + H(+); D-fructose + ATP = D-fructose 6-phosphate + ADP + H(+); D-glucose + ATP = D-glucose 6-phosphate + ADP + H(+)
- Hexokinase-4, chloroplastic (EC 2.7.1.1), 1 protein: a D-hexose + ATP = a D-hexose 6-phosphate + ADP + H(+); D-fructose + ATP = D-fructose 6-phosphate + ADP + H(+); D-glucose + ATP = D-glucose 6-phosphate + ADP + H(+)
- Hexokinase-5 (EC 2.7.1.1), 1 protein: a D-hexose + ATP = a D-hexose 6-phosphate + ADP + H(+); D-fructose + ATP = D-fructose 6-phosphate + ADP + H(+); D-glucose + ATP = D-glucose 6-phosphate + ADP + H(+)
- Hexokinase-6 (EC 2.7.1.1), 1 protein: a D-hexose + ATP = a D-hexose 6-phosphate + ADP + H(+); D-fructose + ATP = D-fructose 6-phosphate + ADP + H(+); D-glucose + ATP = D-glucose 6-phosphate + ADP + H(+)
- Hexokinase-7 (EC 2.7.1.1), 1 protein: a D-hexose + ATP = a D-hexose 6-phosphate + ADP + H(+); D-fructose + ATP = D-fructose 6-phosphate + ADP + H(+); D-glucose + ATP = D-glucose 6-phosphate + ADP + H(+)
- Hexokinase-8 (EC 2.7.1.1), 1 protein: a D-hexose + ATP = a D-hexose 6-phosphate + ADP + H(+); D-fructose + ATP = D-fructose 6-phosphate + ADP + H(+); D-glucose + ATP = D-glucose 6-phosphate + ADP + H(+)
- Hexokinase-9 (EC 2.7.1.1), 1 protein: a D-hexose + ATP = a D-hexose 6-phosphate + ADP + H(+); D-fructose + ATP = D-fructose 6-phosphate + ADP + H(+); D-glucose + ATP = D-glucose 6-phosphate + ADP + H(+)
- Hexokinase-like 1 protein (EC 2.7.1.1), 1 protein: a D-hexose + ATP = a D-hexose 6-phosphate + ADP + H(+); D-fructose + ATP = D-fructose 6-phosphate + ADP + H(+); D-glucose + ATP = D-glucose 6-phosphate + ADP + H(+)
- Probable hexokinase-like 2 protein (EC 2.7.1.1), 1 protein: a D-hexose + ATP = a D-hexose 6-phosphate + ADP + H(+); D-fructose + ATP = D-fructose 6-phosphate + ADP + H(+); D-glucose + ATP = D-glucose 6-phosphate + ADP + H(+)
- N-acetylglucosamine kinase 1 (EC 2.7.1.59, 2.7.1.1), 1 protein: N-acetyl-D-glucosamine + ATP = N-acetyl-D-glucosamine 6-phosphate + ADP + H(+); D-mannose + ATP = D-mannose 6-phosphate + ADP + H(+); D-glucose + ATP = D-glucose 6-phosphate + ADP + H(+); D-glucosamine + ATP = D-glucosamine 6-phosphate + ADP + H(+)
- Glucokinase-1 (EC 2.7.1.2, 2.7.1.1), 1 protein: D-glucose + ATP = D-glucose 6-phosphate + ADP + H(+); a D-hexose + ATP = a D-hexose 6-phosphate + ADP + H(+); D-mannose + ATP = D-mannose 6-phosphate + ADP + H(+)
- Putative glucokinase-2 (EC 2.7.1.2), 1 protein: D-glucose + ATP = D-glucose 6-phosphate + ADP + H(+)
- Glucokinase-1 (EC 2.7.1.2), 1 protein: D-glucose + ATP = D-glucose 6-phosphate + ADP + H(+)
- Hexokinase-2, chloroplastic (EC 2.7.1.1), 1 protein: a D-hexose + ATP = a D-hexose 6-phosphate + ADP + H(+); D-fructose + ATP = D-fructose 6-phosphate + ADP + H(+); D-glucose + ATP = D-glucose 6-phosphate + ADP + H(+)
- Glucokinase (EC 2.7.1.2, 2.7.1.1), 1 protein: D-glucose + ATP = D-glucose 6-phosphate + ADP + H(+); a D-hexose + ATP = a D-hexose 6-phosphate + ADP + H(+); D-mannose + ATP = D-mannose 6-phosphate + ADP + H(+); D-glucosamine + ATP = D-glucosamine 6-phosphate + ADP + H(+)
- Glucomannokinase (EC 2.7.1.2, 2.7.1.7), 1 protein: D-glucose + ATP = D-glucose 6-phosphate + ADP + H(+); D-mannose + ATP = D-mannose 6-phosphate + ADP + H(+)
Step 2 of 4:
- Glucose-6-phosphate isomerase (EC 5.3.1.9), 557 proteins: alpha-D-glucose 6-phosphate = beta-D-fructose 6-phosphate
- Glucose-6-phosphate isomerase (EC 5.3.1.9, 5.1.3.-), 19 proteins: alpha-D-glucose 6-phosphate = beta-D-fructose 6-phosphate; alpha-D-glucose 6-phosphate = beta-D-glucose 6-phosphate; alpha-D-fructose 6-phosphate = beta-D-fructose 6-phosphate; alpha-D-mannose 6-phosphate = beta-D-mannose 6-phosphate; D-glucose 6-phosphate = D-mannose 6-phosphate
- Glucose-6-phosphate isomerase 1 (EC 5.3.1.9), 13 proteins: alpha-D-glucose 6-phosphate = beta-D-fructose 6-phosphate
- Glucose-6-phosphate isomerase 2 (EC 5.3.1.9), 13 proteins: alpha-D-glucose 6-phosphate = beta-D-fructose 6-phosphate
- Glucose-6-phosphate isomerase, cytosolic 1 (EC 5.3.1.9), 7 proteins: alpha-D-glucose 6-phosphate = beta-D-fructose 6-phosphate
- Glucose-6-phosphate isomerase, cytosolic (EC 5.3.1.9), 6 proteins: alpha-D-glucose 6-phosphate = beta-D-fructose 6-phosphate
- Probable glucose-6-phosphate isomerase (EC 5.3.1.9), 5 proteins: alpha-D-glucose 6-phosphate = beta-D-fructose 6-phosphate
- Glucose-6-phosphate isomerase, cytosolic 2 (EC 5.3.1.9), 2 proteins: alpha-D-glucose 6-phosphate = beta-D-fructose 6-phosphate
- Glucose-6-phosphate isomerase, cytosolic A (EC 5.3.1.9), 1 protein: alpha-D-glucose 6-phosphate = beta-D-fructose 6-phosphate
- Glucose-6-phosphate isomerase, cytosolic B (EC 5.3.1.9), 1 protein: alpha-D-glucose 6-phosphate = beta-D-fructose 6-phosphate
- Glucose-6-phosphate isomerase 1, chloroplastic (EC 5.3.1.9), 1 protein: alpha-D-glucose 6-phosphate = beta-D-fructose 6-phosphate
- Putative glucose-6-phosphate isomerase 1 (EC 5.3.1.9), 1 protein: alpha-D-glucose 6-phosphate = beta-D-fructose 6-phosphate
- Putative glucose-6-phosphate isomerase 2 (EC 5.3.1.9), 1 protein: alpha-D-glucose 6-phosphate = beta-D-fructose 6-phosphate
- Glucose-6-phosphate isomerase, glycosomal (EC 5.3.1.9), 1 protein: alpha-D-glucose 6-phosphate = beta-D-fructose 6-phosphate
- Glucose-6-phosphate isomerase 3 (EC 5.3.1.9), 1 protein: alpha-D-glucose 6-phosphate = beta-D-fructose 6-phosphate
- Glucose-6-phosphate isomerase 4 (EC 5.3.1.9), 1 protein: alpha-D-glucose 6-phosphate = beta-D-fructose 6-phosphate
- Glucose-6-phosphate isomerase, cytosolic 1A (EC 5.3.1.9), 1 protein: alpha-D-glucose 6-phosphate = beta-D-fructose 6-phosphate
- Glucose-6-phosphate isomerase, cytosolic 2A (EC 5.3.1.9), 1 protein: alpha-D-glucose 6-phosphate = beta-D-fructose 6-phosphate
- Glucose-6-phosphate isomerase, cytosolic 2B (EC 5.3.1.9), 1 protein: alpha-D-glucose 6-phosphate = beta-D-fructose 6-phosphate
Step 3 of 4:
- ATP-dependent 6-phosphofructokinase (EC 2.7.1.11), 248 proteins: beta-D-fructose 6-phosphate + ATP = beta-D-fructose 1,6-bisphosphate + ADP + H(+)
- ATP-dependent 6-phosphofructokinase isozyme 1 (EC 2.7.1.11), 24 proteins: beta-D-fructose 6-phosphate + ATP = beta-D-fructose 1,6-bisphosphate + ADP + H(+)
- Pyrophosphate--fructose 6-phosphate 1-phosphotransferase (EC 2.7.1.90), 21 proteins: beta-D-fructose 6-phosphate + diphosphate = beta-D-fructose 1,6-bisphosphate + phosphate + H(+)
- ATP-dependent 6-phosphofructokinase, muscle type (EC 2.7.1.11), 10 proteins: beta-D-fructose 6-phosphate + ATP = beta-D-fructose 1,6-bisphosphate + ADP + H(+)
- ATP-dependent 6-phosphofructokinase 2 (EC 2.7.1.11), 9 proteins: beta-D-fructose 6-phosphate + ATP = beta-D-fructose 1,6-bisphosphate + ADP + H(+)
- ATP-dependent 6-phosphofructokinase 1 (EC 2.7.1.11), 8 proteins: beta-D-fructose 6-phosphate + ATP = beta-D-fructose 1,6-bisphosphate + ADP + H(+)
- ATP-dependent 6-phosphofructokinase, liver type (EC 2.7.1.11), 5 proteins: beta-D-fructose 6-phosphate + ATP = beta-D-fructose 1,6-bisphosphate + ADP + H(+)
- ATP-dependent 6-phosphofructokinase, platelet type (EC 2.7.1.11), 5 proteins: beta-D-fructose 6-phosphate + ATP = beta-D-fructose 1,6-bisphosphate + ADP + H(+)
- ATP-dependent 6-phosphofructokinase subunit alpha (EC 2.7.1.11), 5 proteins: beta-D-fructose 6-phosphate + ATP = beta-D-fructose 1,6-bisphosphate + ADP + H(+)
- ATP-dependent 6-phosphofructokinase subunit beta (EC 2.7.1.11), 5 proteins: beta-D-fructose 6-phosphate + ATP = beta-D-fructose 1,6-bisphosphate + ADP + H(+)
- Probable ATP-dependent 6-phosphofructokinase (EC 2.7.1.11), 4 proteins: beta-D-fructose 6-phosphate + ATP = beta-D-fructose 1,6-bisphosphate + ADP + H(+)
- ATP-dependent 6-phosphofructokinase 3 (EC 2.7.1.11), 3 proteins: beta-D-fructose 6-phosphate + ATP = beta-D-fructose 1,6-bisphosphate + ADP + H(+)
- ATP-dependent 6-phosphofructokinase (EC 2.7.1.11, 2.7.1.144), 2 proteins: beta-D-fructose 6-phosphate + ATP = beta-D-fructose 1,6-bisphosphate + ADP + H(+); D-tagatofuranose 6-phosphate + ATP = D-tagatofuranose 1,6-bisphosphate + ADP + H(+)
- ATP-dependent 6-phosphofructokinase isozyme 2 (EC 2.7.1.11, 2.7.1.144), 2 proteins: beta-D-fructose 6-phosphate + ATP = beta-D-fructose 1,6-bisphosphate + ADP + H(+); D-tagatofuranose 6-phosphate + ATP = D-tagatofuranose 1,6-bisphosphate + ADP + H(+)
- Pyrophosphate--fructose 6-phosphate 1-phosphotransferase subunit alpha, 2 proteins
- Pyrophosphate--fructose 6-phosphate 1-phosphotransferase subunit beta (EC 2.7.1.90), 2 proteins: beta-D-fructose 6-phosphate + diphosphate = beta-D-fructose 1,6-bisphosphate + phosphate + H(+)
- ATP-dependent 6-phosphofructokinase subunit gamma, 2 proteins
- ATP-dependent 6-phosphofructokinase 4, chloroplastic (EC 2.7.1.11), 1 protein: beta-D-fructose 6-phosphate + ATP = beta-D-fructose 1,6-bisphosphate + ADP + H(+)
- ATP-dependent 6-phosphofructokinase 5, chloroplastic (EC 2.7.1.11), 1 protein: beta-D-fructose 6-phosphate + ATP = beta-D-fructose 1,6-bisphosphate + ADP + H(+)
- ATP-dependent 6-phosphofructokinase 6 (EC 2.7.1.11), 1 protein: beta-D-fructose 6-phosphate + ATP = beta-D-fructose 1,6-bisphosphate + ADP + H(+)
- ATP-dependent 6-phosphofructokinase 7 (EC 2.7.1.11), 1 protein: beta-D-fructose 6-phosphate + ATP = beta-D-fructose 1,6-bisphosphate + ADP + H(+)
- Pyrophosphate--fructose 6-phosphate 1-phosphotransferase subunit alpha 1, 1 protein
- Pyrophosphate--fructose 6-phosphate 1-phosphotransferase subunit alpha 2, 1 protein
- Pyrophosphate--fructose 6-phosphate 1-phosphotransferase subunit beta 1 (EC 2.7.1.90), 1 protein: beta-D-fructose 6-phosphate + diphosphate = beta-D-fructose 1,6-bisphosphate + phosphate + H(+)
- Pyrophosphate--fructose 6-phosphate 1-phosphotransferase subunit beta 2 (EC 2.7.1.90), 1 protein: beta-D-fructose 6-phosphate + diphosphate = beta-D-fructose 1,6-bisphosphate + phosphate + H(+)
- ATP-dependent 6-phosphofructokinase isozyme 2 (EC 2.7.1.11), 1 protein: beta-D-fructose 6-phosphate + ATP = beta-D-fructose 1,6-bisphosphate + ADP + H(+)
- Pyrophosphate--fructose 6-phosphate 1-phosphotransferase 1 (EC 2.7.1.90), 1 protein: beta-D-fructose 6-phosphate + diphosphate = beta-D-fructose 1,6-bisphosphate + phosphate + H(+)
- Pyrophosphate--fructose 6-phosphate 1-phosphotransferase 2 (EC 2.7.1.90), 1 protein: beta-D-fructose 6-phosphate + diphosphate = beta-D-fructose 1,6-bisphosphate + phosphate + H(+)
- Pyrophosphate--fructose 6-phosphate 1-phosphotransferase 3 (EC 2.7.1.90), 1 protein: beta-D-fructose 6-phosphate + diphosphate = beta-D-fructose 1,6-bisphosphate + phosphate + H(+)
Step 4 of 4:
- Fructose-bisphosphate aldolase (EC 4.1.2.13), 59 proteins: beta-D-fructose 1,6-bisphosphate = D-glyceraldehyde 3-phosphate + dihydroxyacetone phosphate
- Fructose-bisphosphate aldolase class 1 (EC 4.1.2.13), 26 proteins: beta-D-fructose 1,6-bisphosphate = D-glyceraldehyde 3-phosphate + dihydroxyacetone phosphate
- Fructose-bisphosphate aldolase A (EC 4.1.2.13), 10 proteins: beta-D-fructose 1,6-bisphosphate = D-glyceraldehyde 3-phosphate + dihydroxyacetone phosphate
- Fructose-bisphosphate aldolase B (EC 4.1.2.13), 10 proteins: beta-D-fructose 1,6-bisphosphate = D-glyceraldehyde 3-phosphate + dihydroxyacetone phosphate; beta-D-fructose 1-phosphate = D-glyceraldehyde + dihydroxyacetone phosphate
- Fructose-bisphosphate aldolase class 2 (EC 4.1.2.13), 8 proteins: beta-D-fructose 1,6-bisphosphate = D-glyceraldehyde 3-phosphate + dihydroxyacetone phosphate
- Fructose-bisphosphate aldolase C (EC 4.1.2.13), 7 proteins: beta-D-fructose 1,6-bisphosphate = D-glyceraldehyde 3-phosphate + dihydroxyacetone phosphate
- Fructose-bisphosphate aldolase 2 (EC 4.1.2.13), 5 proteins: beta-D-fructose 1,6-bisphosphate = D-glyceraldehyde 3-phosphate + dihydroxyacetone phosphate
- Fructose-bisphosphate aldolase 1 (EC 4.1.2.13), 4 proteins: beta-D-fructose 1,6-bisphosphate = D-glyceraldehyde 3-phosphate + dihydroxyacetone phosphate
- Probable fructose-bisphosphate aldolase class 1 (EC 4.1.2.13), 4 proteins: beta-D-fructose 1,6-bisphosphate = D-glyceraldehyde 3-phosphate + dihydroxyacetone phosphate
- Fructose-bisphosphate aldolase 1, chloroplastic (EC 4.1.2.13), 3 proteins: beta-D-fructose 1,6-bisphosphate = D-glyceraldehyde 3-phosphate + dihydroxyacetone phosphate
- Fructose-bisphosphate aldolase, cytoplasmic isozyme (EC 4.1.2.13), 3 proteins: beta-D-fructose 1,6-bisphosphate = D-glyceraldehyde 3-phosphate + dihydroxyacetone phosphate
- Fructose-bisphosphate aldolase 2, chloroplastic (EC 4.1.2.13), 2 proteins: beta-D-fructose 1,6-bisphosphate = D-glyceraldehyde 3-phosphate + dihydroxyacetone phosphate
- Fructose-bisphosphate aldolase, chloroplastic (EC 4.1.2.13), 2 proteins: beta-D-fructose 1,6-bisphosphate = D-glyceraldehyde 3-phosphate + dihydroxyacetone phosphate
- Fructose-bisphosphate aldolase C-A (EC 4.1.2.13), 1 protein: beta-D-fructose 1,6-bisphosphate = D-glyceraldehyde 3-phosphate + dihydroxyacetone phosphate
- Fructose-bisphosphate aldolase C-B (EC 4.1.2.13), 1 protein: beta-D-fructose 1,6-bisphosphate = D-glyceraldehyde 3-phosphate + dihydroxyacetone phosphate
- Fructose-bisphosphate aldolase, chromosomal (EC 4.1.2.13), 1 protein: beta-D-fructose 1,6-bisphosphate = D-glyceraldehyde 3-phosphate + dihydroxyacetone phosphate
- Fructose-bisphosphate aldolase, plasmid (EC 4.1.2.13), 1 protein: beta-D-fructose 1,6-bisphosphate = D-glyceraldehyde 3-phosphate + dihydroxyacetone phosphate
- Fructose-bisphosphate aldolase, muscle type (EC 4.1.2.13), 1 protein: beta-D-fructose 1,6-bisphosphate = D-glyceraldehyde 3-phosphate + dihydroxyacetone phosphate
- Fructose-bisphosphate aldolase, non-muscle type (EC 4.1.2.13), 1 protein: beta-D-fructose 1,6-bisphosphate = D-glyceraldehyde 3-phosphate + dihydroxyacetone phosphate
- Fructose-bisphosphate aldolase, cytoplasmic isozyme 1 (EC 4.1.2.13), 1 protein: beta-D-fructose 1,6-bisphosphate = D-glyceraldehyde 3-phosphate + dihydroxyacetone phosphate
- Fructose-bisphosphate aldolase, cytoplasmic isozyme 2 (EC 4.1.2.13), 1 protein: beta-D-fructose 1,6-bisphosphate = D-glyceraldehyde 3-phosphate + dihydroxyacetone phosphate
- Fructose-bisphosphate aldolase 1, cytoplasmic (EC 4.1.2.13), 1 protein: beta-D-fructose 1,6-bisphosphate = D-glyceraldehyde 3-phosphate + dihydroxyacetone phosphate
- Fructose-bisphosphate aldolase 2, cytoplasmic (EC 4.1.2.13), 1 protein: beta-D-fructose 1,6-bisphosphate = D-glyceraldehyde 3-phosphate + dihydroxyacetone phosphate
- Fructose-bisphosphate aldolase 3, cytoplasmic (EC 4.1.2.13), 1 protein: beta-D-fructose 1,6-bisphosphate = D-glyceraldehyde 3-phosphate + dihydroxyacetone phosphate
- Fructose-bisphosphate aldolase 3, chloroplastic (EC 4.1.2.13), 1 protein: beta-D-fructose 1,6-bisphosphate = D-glyceraldehyde 3-phosphate + dihydroxyacetone phosphate
- Fructose-bisphosphate aldolase 4, cytosolic (EC 4.1.2.13), 1 protein: beta-D-fructose 1,6-bisphosphate = D-glyceraldehyde 3-phosphate + dihydroxyacetone phosphate
- Fructose-bisphosphate aldolase 5, cytosolic (EC 4.1.2.13), 1 protein: beta-D-fructose 1,6-bisphosphate = D-glyceraldehyde 3-phosphate + dihydroxyacetone phosphate
- Fructose-bisphosphate aldolase 6, cytosolic (EC 4.1.2.13), 1 protein: beta-D-fructose 1,6-bisphosphate = D-glyceraldehyde 3-phosphate + dihydroxyacetone phosphate
- Fructose-bisphosphate aldolase 7, cytosolic (EC 4.1.2.13), 1 protein: beta-D-fructose 1,6-bisphosphate = D-glyceraldehyde 3-phosphate + dihydroxyacetone phosphate
- Fructose-bisphosphate aldolase 8, cytosolic (EC 4.1.2.13), 1 protein: beta-D-fructose 1,6-bisphosphate = D-glyceraldehyde 3-phosphate + dihydroxyacetone phosphate
- Probable fructose-bisphosphate aldolase (EC 4.1.2.13), 1 protein: beta-D-fructose 1,6-bisphosphate = D-glyceraldehyde 3-phosphate + dihydroxyacetone phosphate
- Putative fructose-bisphosphate aldolase (EC 4.1.2.13), 1 protein: beta-D-fructose 1,6-bisphosphate = D-glyceraldehyde 3-phosphate + dihydroxyacetone phosphate
- Fructose-bisphosphate aldolase, glycosomal (EC 4.1.2.13), 1 protein: beta-D-fructose 1,6-bisphosphate = D-glyceraldehyde 3-phosphate + dihydroxyacetone phosphate

Sub-pathway: D-glyceraldehyde 3-phosphate from glycerone phosphate
Step 1 of 1:
- Triosephosphate isomerase (EC 5.3.1.1), 604 proteins: D-glyceraldehyde 3-phosphate = dihydroxyacetone phosphate
- Triosephosphate isomerase (EC 5.3.1.1, 4.2.3.3), 22 proteins: dihydroxyacetone phosphate = methylglyoxal + phosphate; D-glyceraldehyde 3-phosphate = dihydroxyacetone phosphate
- Triosephosphate isomerase, cytosolic (EC 5.3.1.1), 12 proteins: D-glyceraldehyde 3-phosphate = dihydroxyacetone phosphate
- Triosephosphate isomerase 1 (EC 5.3.1.1), 3 proteins: D-glyceraldehyde 3-phosphate = dihydroxyacetone phosphate
- Triosephosphate isomerase, glycosomal (EC 5.3.1.1), 2 proteins: D-glyceraldehyde 3-phosphate = dihydroxyacetone phosphate
- Probable triosephosphate isomerase 2 (EC 5.3.1.1), 2 proteins: D-glyceraldehyde 3-phosphate = dihydroxyacetone phosphate
- Triosephosphate isomerase A (EC 5.3.1.1, 4.2.3.3), 1 protein: dihydroxyacetone phosphate = methylglyoxal + phosphate; D-glyceraldehyde 3-phosphate = dihydroxyacetone phosphate
- Triosephosphate isomerase B (EC 5.3.1.1, 4.2.3.3), 1 protein: dihydroxyacetone phosphate = methylglyoxal + phosphate; D-glyceraldehyde 3-phosphate = dihydroxyacetone phosphate
- Putative triosephosphate isomerase (EC 5.3.1.1), 1 protein: D-glyceraldehyde 3-phosphate = dihydroxyacetone phosphate
- Bifunctional PGK/TIM (EC 2.7.2.3, 5.3.1.1), 1 protein: (2R)-3-phosphoglycerate + ATP = (2R)-3-phospho-glyceroyl phosphate + ADP; D-glyceraldehyde 3-phosphate = dihydroxyacetone phosphate

Sub-pathway: pyruvate from D-glyceraldehyde 3-phosphate
Step 1 of 5:
- Glyceraldehyde-3-phosphate dehydrogenase (EC 1.2.1.12), 122 proteins: D-glyceraldehyde 3-phosphate + phosphate + NAD(+) = (2R)-3-phospho-glyceroyl phosphate + NADH + H(+)
- Glyceraldehyde-3-phosphate dehydrogenase (EC 1.2.1.59), 52 proteins: D-glyceraldehyde 3-phosphate + phosphate + NADP(+) = (2R)-3-phospho-glyceroyl phosphate + NADPH + H(+); D-glyceraldehyde 3-phosphate + phosphate + NAD(+) = (2R)-3-phospho-glyceroyl phosphate + NADH + H(+)
- Glyceraldehyde-3-phosphate dehydrogenase 1 (EC 1.2.1.12), 27 proteins: D-glyceraldehyde 3-phosphate + phosphate + NAD(+) = (2R)-3-phospho-glyceroyl phosphate + NADH + H(+)
- Glyceraldehyde-3-phosphate dehydrogenase 2 (EC 1.2.1.12), 25 proteins: D-glyceraldehyde 3-phosphate + phosphate + NAD(+) = (2R)-3-phospho-glyceroyl phosphate + NADH + H(+)
- Glyceraldehyde-3-phosphate dehydrogenase, cytosolic (EC 1.2.1.12), 23 proteins: D-glyceraldehyde 3-phosphate + phosphate + NAD(+) = (2R)-3-phospho-glyceroyl phosphate + NADH + H(+)
- Glyceraldehyde-3-phosphate dehydrogenase (EC 1.2.1.12, 2.6.99.-), 23 proteins: D-glyceraldehyde 3-phosphate + phosphate + NAD(+) = (2R)-3-phospho-glyceroyl phosphate + NADH + H(+); S-nitroso-L-cysteinyl-[GAPDH] + L-cysteinyl-[protein] = L-cysteinyl-[GAPDH] + S-nitroso-L-cysteinyl-[protein]; D-erythrose 4-phosphate + phosphate + NAD(+) = (2R,3R)-1,4-bisphosphoerythronate + NADH + H(+)
- Glyceraldehyde-3-phosphate dehydrogenase, testis-specific (EC 1.2.1.12), 6 proteins: D-glyceraldehyde 3-phosphate + phosphate + NAD(+) = (2R)-3-phospho-glyceroyl phosphate + NADH + H(+)
- Glyceraldehyde-3-phosphate dehydrogenase 3 (EC 1.2.1.12), 6 proteins: D-glyceraldehyde 3-phosphate + phosphate + NAD(+) = (2R)-3-phospho-glyceroyl phosphate + NADH + H(+)
- Glyceraldehyde-3-phosphate dehydrogenase, glycosomal (EC 1.2.1.12), 4 proteins: D-glyceraldehyde 3-phosphate + phosphate + NAD(+) = (2R)-3-phospho-glyceroyl phosphate + NADH + H(+)
- Glyceraldehyde-3-phosphate dehydrogenase 2 (EC 1.2.1.59), 3 proteins: D-glyceraldehyde 3-phosphate + phosphate + NADP(+) = (2R)-3-phospho-glyceroyl phosphate + NADPH + H(+); D-glyceraldehyde 3-phosphate + phosphate + NAD(+) = (2R)-3-phospho-glyceroyl phosphate + NADH + H(+)
- Glyceraldehyde-3-phosphate dehydrogenase 1, cytosolic (EC 1.2.1.12), 3 proteins: D-glyceraldehyde 3-phosphate + phosphate + NAD(+) = (2R)-3-phospho-glyceroyl phosphate + NADH + H(+)
- Glyceraldehyde-3-phosphate dehydrogenase 2, cytosolic (EC 1.2.1.12), 3 proteins: D-glyceraldehyde 3-phosphate + phosphate + NAD(+) = (2R)-3-phospho-glyceroyl phosphate + NADH + H(+)
- Glyceraldehyde-3-phosphate dehydrogenase 3, cytosolic (EC 1.2.1.12), 2 proteins: D-glyceraldehyde 3-phosphate + phosphate + NAD(+) = (2R)-3-phospho-glyceroyl phosphate + NADH + H(+)
- Glyceraldehyde-3-phosphate dehydrogenase A (EC 1.2.1.12), 2 proteins: D-glyceraldehyde 3-phosphate + phosphate + NAD(+) = (2R)-3-phospho-glyceroyl phosphate + NADH + H(+)
- Glyceraldehyde-3-phosphate dehydrogenase 1 (EC 1.2.1.59), 2 proteins: D-glyceraldehyde 3-phosphate + phosphate + NADP(+) = (2R)-3-phospho-glyceroyl phosphate + NADPH + H(+); D-glyceraldehyde 3-phosphate + phosphate + NAD(+) = (2R)-3-phospho-glyceroyl phosphate + NADH + H(+)
- Glyceraldehyde-3-phosphate dehydrogenase 4 (EC 1.2.1.12), 1 protein: D-glyceraldehyde 3-phosphate + phosphate + NAD(+) = (2R)-3-phospho-glyceroyl phosphate + NADH + H(+)
- Glyceraldehyde-3-phosphate dehydrogenase GAPC1, cytosolic (EC 1.2.1.12), 1 protein: D-glyceraldehyde 3-phosphate + phosphate + NAD(+) = (2R)-3-phospho-glyceroyl phosphate + NADH + H(+)
- Glyceraldehyde-3-phosphate dehydrogenase GAPC2, cytosolic (EC 1.2.1.12), 1 protein: D-glyceraldehyde 3-phosphate + phosphate + NAD(+) = (2R)-3-phospho-glyceroyl phosphate + NADH + H(+)
- Glyceraldehyde-3-phosphate dehydrogenase B (EC 1.2.1.12), 1 protein: D-glyceraldehyde 3-phosphate + phosphate + NAD(+) = (2R)-3-phospho-glyceroyl phosphate + NADH + H(+)
- Glyceraldehyde-3-phosphate dehydrogenase C (EC 1.2.1.12), 1 protein: D-glyceraldehyde 3-phosphate + phosphate + NAD(+) = (2R)-3-phospho-glyceroyl phosphate + NADH + H(+)
- Glyceraldehyde-3-phosphate dehydrogenase 3.1 (EC 1.2.1.12), 1 protein: D-glyceraldehyde 3-phosphate + phosphate + NAD(+) = (2R)-3-phospho-glyceroyl phosphate + NADH + H(+)
- Glyceraldehyde-3-phosphate dehydrogenase, muscle (EC 1.2.1.12, 2.6.99.-), 1 protein: D-glyceraldehyde 3-phosphate + phosphate + NAD(+) = (2R)-3-phospho-glyceroyl phosphate + NADH + H(+); S-nitroso-L-cysteinyl-[GAPDH] + L-cysteinyl-[protein] = L-cysteinyl-[GAPDH] + S-nitroso-L-cysteinyl-[protein]; D-erythrose 4-phosphate + phosphate + NAD(+) = (2R,3R)-1,4-bisphosphoerythronate + NADH + H(+)
Step 2 of 5:
- Phosphoglycerate kinase (EC 2.7.2.3), 672 proteins: (2R)-3-phosphoglycerate + ATP = (2R)-3-phospho-glyceroyl phosphate + ADP
- Phosphoglycerate kinase 1 (EC 2.7.11.1, 2.7.2.3), 11 proteins: (2R)-3-phosphoglycerate + ATP = (2R)-3-phospho-glyceroyl phosphate + ADP; L-seryl-[protein] + ATP = O-phospho-L-seryl-[protein] + ADP + H(+)
- Phosphoglycerate kinase, cytosolic (EC 2.7.2.3), 8 proteins: (2R)-3-phosphoglycerate + ATP = (2R)-3-phospho-glyceroyl phosphate + ADP
- Phosphoglycerate kinase 2 (EC 2.7.2.3), 7 proteins: (2R)-3-phosphoglycerate + ATP = (2R)-3-phospho-glyceroyl phosphate + ADP
- Phosphoglycerate kinase, glycosomal (EC 2.7.2.3), 6 proteins: (2R)-3-phosphoglycerate + ATP = (2R)-3-phospho-glyceroyl phosphate + ADP
- Phosphoglycerate kinase A (EC 2.7.2.3), 2 proteins: (2R)-3-phosphoglycerate + ATP = (2R)-3-phospho-glyceroyl phosphate + ADP
- Phosphoglycerate kinase 1 (EC 2.7.2.3), 2 proteins: (2R)-3-phosphoglycerate + ATP = (2R)-3-phospho-glyceroyl phosphate + ADP
- Probable phosphoglycerate kinase (EC 2.7.2.3), 1 protein: (2R)-3-phosphoglycerate + ATP = (2R)-3-phospho-glyceroyl phosphate + ADP
- Phosphoglycerate kinase 3, cytosolic (EC 2.7.2.3), 1 protein: (2R)-3-phosphoglycerate + ATP = (2R)-3-phospho-glyceroyl phosphate + ADP
- Bifunctional PGK/TIM (EC 2.7.2.3, 5.3.1.1), 1 protein: (2R)-3-phosphoglycerate + ATP = (2R)-3-phospho-glyceroyl phosphate + ADP; D-glyceraldehyde 3-phosphate = dihydroxyacetone phosphate
- Putative phosphoglycerate kinase (EC 2.7.2.3), 1 protein: (2R)-3-phosphoglycerate + ATP = (2R)-3-phospho-glyceroyl phosphate + ADP
Step 3 of 5:
- 2,3-bisphosphoglycerate-dependent phosphoglycerate mutase (EC 5.4.2.11), 403 proteins: (2R)-2-phosphoglycerate = (2R)-3-phosphoglycerate
- 2,3-bisphosphoglycerate-independent phosphoglycerate mutase (EC 5.4.2.12), 314 proteins: (2R)-2-phosphoglycerate = (2R)-3-phosphoglycerate
- Probable phosphoglycerate mutase GpmB (EC 5.4.2.-), 61 proteins: (2R)-2-phosphoglycerate = (2R)-3-phosphoglycerate
- Probable 2,3-bisphosphoglycerate-independent phosphoglycerate mutase (EC 5.4.2.12), 14 proteins: (2R)-2-phosphoglycerate = (2R)-3-phosphoglycerate
- 2,3-bisphosphoglycerate-dependent phosphoglycerate mutase 1 (EC 5.4.2.11), 9 proteins: (2R)-2-phosphoglycerate = (2R)-3-phosphoglycerate
- 2,3-bisphosphoglycerate-dependent phosphoglycerate mutase 2 (EC 5.4.2.11), 9 proteins: (2R)-2-phosphoglycerate = (2R)-3-phosphoglycerate
- 2,3-bisphosphoglycerate-independent phosphoglycerate mutase 1 (EC 5.4.2.12), 6 proteins: (2R)-2-phosphoglycerate = (2R)-3-phosphoglycerate
- 2,3-bisphosphoglycerate-independent phosphoglycerate mutase 2 (EC 5.4.2.12), 5 proteins: (2R)-2-phosphoglycerate = (2R)-3-phosphoglycerate
- Phosphoglycerate mutase (EC 5.4.2.11), 2 proteins: (2R)-2-phosphoglycerate = (2R)-3-phosphoglycerate
- Probable 2,3-bisphosphoglycerate-independent phosphoglycerate mutase 2 (EC 5.4.2.12), 1 protein: (2R)-2-phosphoglycerate = (2R)-3-phosphoglycerate
- Phosphoglycerate mutase 1 (EC 5.4.2.11), 1 protein: (2R)-2-phosphoglycerate = (2R)-3-phosphoglycerate
- Phosphoglycerate mutase 2 (EC 5.4.2.11), 1 protein: (2R)-2-phosphoglycerate = (2R)-3-phosphoglycerate
- Phosphoglycerate mutase 3 (EC 5.4.2.11), 1 protein: (2R)-2-phosphoglycerate = (2R)-3-phosphoglycerate
Step 4 of 5:
- Enolase (EC 4.2.1.11), 834 proteins: (2R)-2-phosphoglycerate = phosphoenolpyruvate + H2O
- Enolase 1 (EC 4.2.1.11), 21 proteins: (2R)-2-phosphoglycerate = phosphoenolpyruvate + H2O
- Enolase 2 (EC 4.2.1.11), 19 proteins: (2R)-2-phosphoglycerate = phosphoenolpyruvate + H2O
- Alpha-enolase (EC 4.2.1.11), 15 proteins: (2R)-2-phosphoglycerate = phosphoenolpyruvate + H2O
- Beta-enolase (EC 4.2.1.11), 10 proteins: (2R)-2-phosphoglycerate = phosphoenolpyruvate + H2O
- Enolase 4 (EC 4.2.1.11), 5 proteins: (2R)-2-phosphoglycerate = phosphoenolpyruvate + H2O
- Gamma-enolase (EC 4.2.1.11), 4 proteins: (2R)-2-phosphoglycerate = phosphoenolpyruvate + H2O
- Enolase 3 (EC 4.2.1.11), 2 proteins: (2R)-2-phosphoglycerate = phosphoenolpyruvate + H2O
- Enolase 1, chloroplastic (EC 4.2.1.11), 1 protein: (2R)-2-phosphoglycerate = phosphoenolpyruvate + H2O
- Bifunctional enolase 2/transcriptional activator (EC 4.2.1.11), 1 protein: (2R)-2-phosphoglycerate = phosphoenolpyruvate + H2O
- Cytosolic enolase 3 (EC 4.2.1.11), 1 protein: (2R)-2-phosphoglycerate = phosphoenolpyruvate + H2O
- Enolase A (EC 4.2.1.11), 1 protein: (2R)-2-phosphoglycerate = phosphoenolpyruvate + H2O
- Enolase B (EC 4.2.1.11), 1 protein: (2R)-2-phosphoglycerate = phosphoenolpyruvate + H2O
- Enolase 1-1 (EC 4.2.1.11), 1 protein: (2R)-2-phosphoglycerate = phosphoenolpyruvate + H2O
- Enolase 1-2 (EC 4.2.1.11), 1 protein: (2R)-2-phosphoglycerate = phosphoenolpyruvate + H2O
- Enolase-related protein 1 (EC 4.2.1.11), 1 protein: (2R)-2-phosphoglycerate = phosphoenolpyruvate + H2O
- Enolase-related protein 2 (EC 4.2.1.11), 1 protein: (2R)-2-phosphoglycerate = phosphoenolpyruvate + H2O
- Enolase-related protein 3 (EC 4.2.1.11), 1 protein: (2R)-2-phosphoglycerate = phosphoenolpyruvate + H2O
Step 5 of 5:
- Pyruvate kinase (EC 2.7.1.40), 68 proteins: pyruvate + ATP = phosphoenolpyruvate + ADP + H(+)
- Pyruvate kinase PKM (EC 2.7.1.40, 2.7.11.1, 2.7.10.2), 5 proteins: pyruvate + ATP = phosphoenolpyruvate + ADP + H(+); L-tyrosyl-[protein] + ATP = O-phospho-L-tyrosyl-[protein] + ADP + H(+); L-threonyl-[protein] + ATP = O-phospho-L-threonyl-[protein] + ADP + H(+)
- Pyruvate kinase I (EC 2.7.1.40), 5 proteins: pyruvate + ATP = phosphoenolpyruvate + ADP + H(+)
- Pyruvate kinase PKLR (EC 2.7.1.40), 4 proteins: pyruvate + ATP = phosphoenolpyruvate + ADP + H(+); (S)-lactate + ATP = (2S)-2-phospholactate + ADP + H(+)
- Pyruvate kinase 1 (EC 2.7.1.40), 4 proteins: pyruvate + ATP = phosphoenolpyruvate + ADP + H(+)
- Pyruvate kinase 2 (EC 2.7.1.40), 4 proteins: pyruvate + ATP = phosphoenolpyruvate + ADP + H(+)
- Pyruvate kinase PKM (EC 2.7.1.40), 3 proteins: pyruvate + ATP = phosphoenolpyruvate + ADP + H(+)
- Pyruvate kinase, cytosolic isozyme (EC 2.7.1.40), 3 proteins: pyruvate + ATP = phosphoenolpyruvate + ADP + H(+)
- Pyruvate kinase 1, cytosolic (EC 2.7.1.40), 2 proteins: pyruvate + ATP = phosphoenolpyruvate + ADP + H(+)
- Pyruvate kinase 2, cytosolic (EC 2.7.1.40), 2 proteins: pyruvate + ATP = phosphoenolpyruvate + ADP + H(+)
- Pyruvate kinase II (EC 2.7.1.40), 2 proteins: pyruvate + ATP = phosphoenolpyruvate + ADP + H(+)
- Pyruvate kinase isozyme G, chloroplastic (EC 2.7.1.40), 2 proteins: pyruvate + ATP = phosphoenolpyruvate + ADP + H(+)
- Pyruvate kinase isozyme A, chloroplastic (EC 2.7.1.40), 2 proteins: pyruvate + ATP = phosphoenolpyruvate + ADP + H(+)
- Probable pyruvate kinase, cytosolic isozyme (EC 2.7.1.40), 1 protein: pyruvate + ATP = phosphoenolpyruvate + ADP + H(+)
- Plastidial pyruvate kinase 1, chloroplastic (EC 2.7.1.40), 1 protein: pyruvate + ATP = phosphoenolpyruvate + ADP + H(+)
- Plastidial pyruvate kinase 2 (EC 2.7.1.40), 1 protein: pyruvate + ATP = phosphoenolpyruvate + ADP + H(+)
- Plastidial pyruvate kinase 3, chloroplastic (EC 2.7.1.40), 1 protein: pyruvate + ATP = phosphoenolpyruvate + ADP + H(+)
- Plastidial pyruvate kinase 4, chloroplastic (EC 2.7.1.40), 1 protein: pyruvate + ATP = phosphoenolpyruvate + ADP + H(+)
